Acrylamide
Carassius auratus, Comparative Toxicogenomics Database, MeSH D020106

Acrylamide results in increased expression of protein:
- CYP1A (PMID 24122845)

Effects on cell and tissue processes:
- Acrylamide results in increased cellular response to DNA damage stimulus, in Blood Cells (PMID 24122845)
- Acrylamide results in increased glutathione transferase activity, in Liver (PMID 24122845)
- Acrylamide results in increased macrophage migration, in Pancreas (PMID 24122845)
- Acrylamide results in increased necrotic cell death, in Pancreas, Acinar Cells (PMID 24122845)
- Acrylamide affects nucleus organization, in Erythrocytes (PMID 24122845)
